succinate-semialdehyde dehydrogenase [NAD(P)(+)]
Rhea reaction RHEA:13217

Enzyme classification: EC 1.2.1.16, succinate-semialdehyde dehydrogenase [NAD(P)(+)]; EC 1.2.1.24, succinate-semialdehyde dehydrogenase (NAD(+))
Equation: succinate semialdehyde + NAD(+) + H2O = succinate + NADH + 2 H(+)
Participants:
- succinate semialdehyde [4-oxobutanoate]: CHEBI:57706; formula C4H5O3, charge -1; SMILES O=CCCC(=O)[O-]
- NAD(+) [NAD(1−)]: CHEBI:57540; formula C21H26N7O14P2, charge -1; SMILES NC(=O)c1ccc[n+]([C@@H]2O[C@H](COP(=O)([O-])OP(=O)([O-])OC[C@H]3O[C@@H](n4cnc5c(N)ncnc54)[C@H](O)[C@@H]3O)[C@@H](O)[C@H]2O)c1
- H2O [water]: CHEBI:15377; formula H2O, charge 0; SMILES O
- succinate [succinate(2−)]: CHEBI:30031; formula C4H4O4, charge -2; SMILES O=C([O-])CCC(=O)[O-]
- NADH [NADH(2−)]: CHEBI:57945; formula C21H27N7O14P2, charge -2; SMILES NC(=O)C1=CN([C@@H]2O[C@H](COP(=O)([O-])OP(=O)([O-])OC[C@H]3O[C@@H](n4cnc5c(N)ncnc54)[C@H](O)[C@@H]3O)[C@@H](O)[C@H]2O)C=CC1
- 2 x H(+) [hydron]: CHEBI:15378; formula H, charge 1; SMILES [H+]
Reaction SMILES (left to right): O=CCCC(=O)[O-].NC(=O)C1=CC=C[N+]([C@@H]2O[C@H](COP(=O)([O-])OP(=O)([O-])OC[C@H]3O[C@@H](N4C=NC5=C4N=CN=C5N)[C@H](O)[C@@H]3O)[C@@H](O)[C@H]2O)=C1.[H]O[H]>>O=C([O-])CCC(=O)[O-].NC(=O)C1=CN([C@@H]2O[C@H](COP(=O)([O-])OP(=O)([O-])OC[C@H]3O[C@@H](N4C=NC5=C4N=CN=C5N)[C@H](O)[C@@H]3O)[C@@H](O)[C@H]2O)C=CC1.[H+].[H+]
Status: approved, chemically balanced.
Gene Ontology function: GO:0004777 succinate-semialdehyde dehydrogenase (NAD+) activity
Cross-references: Reactome R-HSA-888548.4; MetaCyc RXN0-5293; EcoCyc SUCCINATE-SEMIALDEHYDE-DEHYDROGENASE-RXN; MetaCyc SUCCINATE-SEMIALDEHYDE-DEHYDROGENASE-RXN; KEGG R00713
Specific form of: an aldehyde + NAD(+) + H2O = a carboxylate + NADH + 2 H(+) (RHEA:16185)

Enzymes curated in Swiss-Prot (28 proteins, 22 organisms):
- Acinetobacter baylyi (strain ATCC 33305 / BD413 / ADP1): tgnE, Succinate semialdehyde dehydrogenase (Q6F9G0; experimental; PMID:29686076)
- Arabidopsis thaliana (Mouse-ear cress): ALDH5F1, Succinate-semialdehyde dehydrogenase, mitochondrial (Q9SAK4; experimental; PMID:10517851)
- Azospirillum brasilense: araE, Alpha-ketoglutaric semialdehyde dehydrogenase 1 (Q1JUP4; experimental; PMID:16835232)
- Escherichia coli (strain K12): puuC, Gamma-glutamyl-gamma-aminobutyraldehyde dehydrogenase (P23883; physiological direction left-to-right; experimental; PMID:22636776); sad, Succinate semialdehyde dehydrogenase [NAD(P)+] Sad (P76149; experimental; PMID:17873044); astD, N-succinylglutamate 5-semialdehyde dehydrogenase (P76217; experimental; PMID:15808744)
- Homo sapiens (Human): ALDH2, Aldehyde dehydrogenase, mitochondrial (P05091; physiological direction left-to-right; by similarity); ALDH5A1, Succinate-semialdehyde dehydrogenase, mitochondrial (P51649; physiological direction left-to-right; experimental; PMID:12208142, PMID:14635103, PMID:19300440, PMID:9683595)
- Paenarthrobacter nicotinovorans (Arthrobacter nicotinovorans): sad, Succinate-semialdehyde dehydrogenase (Q8GAI8; experimental; PMID:16689938)
- Rattus norvegicus (Rat): Aldh2, Aldehyde dehydrogenase, mitochondrial (P11884; physiological direction left-to-right; by similarity); Aldh5a1, Succinate-semialdehyde dehydrogenase, mitochondrial (P51650; physiological direction left-to-right; experimental; PMID:7814412)
- Saccharomyces cerevisiae (strain ATCC 204508 / S288c) (Baker's yeast): UGA2, Succinate-semialdehyde dehydrogenase [NADP(+)] (P38067; experimental; PMID:25092794)
- Bos taurus (Bovine): ALDH2, Aldehyde dehydrogenase, mitochondrial (P20000; physiological direction left-to-right; curator inference; PMID:1449496)
- Equus caballus (Horse): ALDH2, Aldehyde dehydrogenase, mitochondrial (P12762; physiological direction left-to-right; by similarity)
- Gorilla gorilla gorilla (Western lowland gorilla): ALDH5A1, Succinate-semialdehyde dehydrogenase, mitochondrial (Q6A2H1)
- Hylobates lar (Lar gibbon) (White-handed gibbon): ALDH5A1, Succinate-semialdehyde dehydrogenase, mitochondrial (Q3MSM3)
- Mesocricetus auratus (Golden hamster): ALDH2, Aldehyde dehydrogenase, mitochondrial (P81178; physiological direction left-to-right; by similarity)
- Mus musculus (Mouse): Aldh2, Aldehyde dehydrogenase, mitochondrial (P47738; physiological direction left-to-right; by similarity); Aldh5a1, Succinate-semialdehyde dehydrogenase, mitochondrial (Q8BWF0)
- Mycobacterium bovis (strain ATCC BAA-935 / AF2122/97): gabD1, Succinate-semialdehyde dehydrogenase [NADP(+)] 1 (Q7U2I0)
- Oryza sativa subsp. japonica (Rice): ALDH5F1, Succinate-semialdehyde dehydrogenase, mitochondrial (B9F3B6)
- Pan paniscus (Pygmy chimpanzee) (Bonobo): ALDH5A1, Succinate-semialdehyde dehydrogenase, mitochondrial (Q3MSM4)
- Pan troglodytes (Chimpanzee): ALDH5A1, Succinate-semialdehyde dehydrogenase, mitochondrial (Q6A2H0)
- Pongo abelii (Sumatran orangutan) (Pongo pygmaeus abelii): ALDH2, Aldehyde dehydrogenase, mitochondrial (Q5RF00; physiological direction left-to-right; by similarity)
- Pongo pygmaeus (Bornean orangutan): ALDH5A1, Succinate-semialdehyde dehydrogenase, mitochondrial (Q6A2H2)
- Schizosaccharomyces pombe (strain 972 / ATCC 24843) (Fission yeast): ssd1, Succinate-semialdehyde dehydrogenase [NADP(+)] 1 (Q9US47; by similarity); ssd2, Succinate-semialdehyde dehydrogenase [NADP(+)] 2 (Q9UTM8; by similarity)
- Sus scrofa (Pig): ALDH2, Aldehyde dehydrogenase, mitochondrial (Q2XQV4; physiological direction left-to-right; by similarity)

Literature: PMID:29686076, PMID:16689938, PMID:10517851, PMID:17873044, PMID:3355840, PMID:16835232, PMID:19091, PMID:7262085
